Organism: Stenotrophomonas maltophilia K279a
Source: RegPrecise 3
Regulator type: Transcription factor
Regulation mode: activator
Size: 3 genes in 1 operons
Method: comparative genomics reconstruction; positions are relative to the first gene's start codon

Regulated operons:
- merT-merP-merA. Site: ACTCCGTACTTGACTACGGAAG at -66 (score 6.4). Genes: merT (Smlt2410): Mercury uptake inner membane protein; merP (Smlt2411): Periplasmic mercury(+2) binding protein; merA (Smlt2412): Mercuric ion reductase (EC 1.16.1.1).

Regulon: MerR regulon
Biological process: Mercury resistance
Effector: Mercury ion, (Hg2+)
Regulator family: MerR
Regulator locus tag: Smlt2409
Regulog: MerR - Xanthomonadales
